Organism: Homo sapiens
Source: CORUM
Cell line: human leukocytes
Purification: coimmunoprecipitation; far western blotting
Reference: PMID 9235916

Subunits (2):
- PIK3R1 (phosphoinositide-3-kinase regulatory subunit 1): Phosphatidylinositol 3-kinase regulatory subunit alpha; 1 copies
- PIK3CD (phosphatidylinositol-4,5-bisphosphate 3-kinase catalytic subunit delta): Phosphatidylinositol 4,5-bisphosphate 3-kinase catalytic subunit delta isoform; 1 copies

Complex: PIK3CD-PIK3R1 complex
PI3Ks generate lipid second messengers that serve as membrane docking sites for a variety of downstream effector proteins such as protein kinases, regulators of small GTPases, and scaffolding proteins (PMID: 9235916). Class IA phosphoinositide 3-kinases (PI3Ks) are obligate catalytic p110 and regulatory p85 heterodimers. These heterodimers consist of a p110 catalytic subunit (p110alpha/PIK3CA, p110beta/PIK3CB, or p110delta/PIK3CD) bound to any of the distinct regulatory subunits (p85alpha/PIK3R1, p85beta/PIK3R2, or p55/PIK3R3) (PMID: 17470792).
Synonyms: p110delta-p85alpha complex
Functions: phosphatidylinositol 3-kinase regulator activity; phosphatidylinositol 3-kinase regulatory subunit binding; phosphatidylinositol 3-kinase catalytic subunit binding; phosphatidylinositol 3-kinase binding
Drugs: Duvelisib inhibits the isoform delta of PI3K which is necessary for cell proliferation and survival and the isoform gamma which is critical for cytokine signaling and the pro-inflammatory response. Owing to its anti-inflammatory responses, duvelisib has promise for inflammatory diseases such as asthma, rheumatoid arthritis, and lupus nephritis (PMID: 28388280). Copanlisib inhibits the catalytic activity of all four PI3Kisoforms (P110alpha, P110beta, P110delta, and P110gamma), with the highest selectivity for the PI3Kalpha and PI3Kdelta isoforms. These isoforms are commonly found in malignant B cells, namely chronic lymphocytic lymphoma (CLL) and diffuse large B cell lymphoma (DLBCL) (PMID: 33889376). Idelalisib is an orally available, small molecule inhibitor of phosphatidylinositol 3-kinase delta (PI3Kdelta), which is an essential component in the B cell signaling pathways that drive migration of B cells to lymph nodes and bone marrow. Inhibition of this pathway inhibits B cell chemotaxis and adherence and reduces cell viability. It is approved for use in combination with rituximab in relapsed or refractory chronic lymphocytic leukemia (CLL) and as monotherapy for relapsed follicular B cell, small lymphocytic lymphoma and indolent non-Hodgkin lymphoma (PMID: 31644147). Umbralisib is an oral, first-in-class dual phosphatidylinositol 3-kinase delta (PI3Kdelta) and casein kinase 1 epsilon (CK1epsilon) inhibitor being developed for the treatment of various haematological malignancies. Umbralisib enhanced the anti-tumour activity of brentuximab, resulting in marked anti-mitotic and cytotoxic effects in Hodgkin-derived cell lines and synergized with carfilzomib to inhibit cap-dependent translation of tumour promoting genes in diffuse large B-cell lymphoma (DLBCL) and mantle cell lymphoma (MCL) cell lines (PMID: 33797740). Leniolisib is structurally unique relative to other approved PI3Kd inhibitors; it is not propeller-shaped. Instead of binding to the specificity pocket, leniolisib uses a tryptophan shelf and stacks with Trp760 in p110delta, whereas the corresponding interaction with Trp780 in p110alpha is prevented, thus conferring specificity for the delta isoform (PMID: 37777067).
